HDDC2
Organism: Homo sapiens
Identifier: Q7Z4H3
Protein name: 5'-deoxynucleotidase HDDC2

Regulation collected from pathway and interaction resources:
- Signalling regulators without a cited paper, each inhibits HDDC2: MEGF8 [Wang]
- AR (Androgen receptor) regulates transcription of HDDC2 [HTRIdb; PMID 20610535]
- ZNF263 (Zinc finger protein 263) regulates transcription of HDDC2 [ENCODE-proximal, HOCOMOCO, JASPAR, PAZAR, DoRothEA confidence C; PMID 19887448]

Intercellular roles and location: intracellular